The Fumaramide Self-assembled Transmembrane Anion Channel (Fumaramide) Family (TC 1.D.93)

Transporter Classification Database family. Class 1: Channels/Pores; subclass 1.D: Non-Ribosomally Synthesized Channels.

The Fumaramide Self-assembled Transmembrane Anion Channel (Fumaramide) Family Self-assembled transmembrane anion channels result oligomerization of fumaramides in membranes. Such artificial ion channel formation was confirmed by ion transport across liposomes and by planar bilayer conductance measurements (Roy et al. 2018). A geometry-optimized model of the channel and Cl- ion selectivity within the channel lumen was illustrated.